Branched-chain amino acids and sepsis: from pathological mechanisms to clinical interventions
Branched-chain amino acids and sepsis: from pathological mechanisms to clinical interventions. Sa Yang, et al. Nutr Metab (Lond). 2026;23(NA). PMC12853803, F1

Schematic diagram of the BCAAs catabolic pathway

Text mining of the figure suggests these Homo sapiens genes: BCAT2, BCKDK, BCAT1
